Overall analysis pipeline of DSCC
DSCC: disease subtyping using spectral clustering and community detection from consensus networks. Dao Tran, et al. Brief Bioinform. 2025 Nov;26(6). PMC12611214, F1

The overall analysis pipeline of DSCC. The method takes as input the multi-omics data matrices of multiple data types such as gene expression, microRNA, protein level, copy number variations (CNVs), methylation, metabolites, and single nucleotide variant (SNV). In each matrix, rows represent patients and columns represent molecular features. Each data type undergoes specific pre-processing steps: 1) gene-level aggregation, pathway-based filtering, log2 normalization, and zero imputation for mRNA, miRNA, methylation, and protein levels; 2) pathway-based filtering, log2 normalization, and zero imputation for CNVs; 3) log2 normalization and zero imputation for metabolomics data; and 4) mutational signature computation for SNV data. We use three methods to capture patient similarity. The first method generates patient affinity matrices – one per data type – using a Euclidean Gaussian Kernel, which are then combined to create the Consensus Euclidean Affinity Matrix. The second method employs an Angular Gaussian Kernel to create the affinity matrices before fusing them into a Consensus Angular Affinity Matrix. The third method generates the affinity matrices using the ASCC-Eigengap algorithm and applies Spectral Clustering with Connectivity Mapping to produce the Consensus Connectivity Matrix. The three consensus matrices are subsequently partitioned using spectral and Louvain clustering. To choose the optimal partitioning, we calculate the Silhouette score for each of the three clustering assignments and output the partitioning with the highest Silhouette score
